Source: MetaCyc pathway diagram

Processes:
1. methyl-esterified homogalacturonan + H2O => a homogalacturonan + H+ + MeOH
   catalysed by: pectinesterase; pectin methylesterase
2. H2O + a homogalacturonan => a homogalacturonan
   catalysed by: polygalacturonase; endopolygalacturonase

This is the pathway pectin degradation III

Identifier: PWY-1081
